Glycolysis in Prochlorococcus marinus (strain MIT 9303)

Class: Carbohydrate degradation

Sub-pathway: D-glyceraldehyde 3-phosphate from glycerone phosphate
Step 1 of 1: Triosephosphate isomerase, gene tpiA (P9303_13911), UniProt A2C9H8, EC 5.3.1.1
  D-glyceraldehyde 3-phosphate = dihydroxyacetone phosphate [RHEA:18585]
  Location: Cytoplasm
  Function: Involved in the gluconeogenesis. Catalyzes stereospecifically the conversion of dihydroxyacetone phosphate (DHAP) to D-glyceraldehyde-3-phosphate (G3P).
  Evidence for the pathway: by sequence model

Sub-pathway: pyruvate from D-glyceraldehyde 3-phosphate
Step 2 of 5: Phosphoglycerate kinase, gene pgk (P9303_27971), UniProt A2CDG7, EC 2.7.2.3
  (2R)-3-phosphoglycerate + ATP = (2R)-3-phospho-glyceroyl phosphate + ADP [RHEA:14801]
  Location: Cytoplasm
  Evidence for the pathway: by sequence model
Step 3 of 5: 2,3-bisphosphoglycerate-independent phosphoglycerate mutase, gene gpmI (P9303_05081), UniProt A2C700, EC 5.4.2.12
  (2R)-2-phosphoglycerate = (2R)-3-phosphoglycerate [RHEA:15901]
  Cofactors: Mn(2+)
  Function: Catalyzes the interconversion of 2-phosphoglycerate and 3-phosphoglycerate.
  Evidence for the pathway: by sequence model
Step 4 of 5: Enolase, gene eno (P9303_27721), UniProt A2CDE2, EC 4.2.1.11
  (2R)-2-phosphoglycerate = phosphoenolpyruvate + H2O [RHEA:10164]
  Cofactors: Mg(2+)
  Location: Cytoplasm. Secreted. Cell surface
  Evidence for the pathway: by sequence model
